# C5a-C8y:S2a+*-*+C8y:C8y+O5a-C8y+O5x; N1b-N4y:*-C8y:C1a+C8y-C1a+C8y
KEGG reaction class RC02952 (atom-type changes at the reaction centre, the different atoms and the matched atoms)

Substrate-product pairs
- N-Methylanthraniloyl-CoA / 1,3-Dihydroxy-N-methylacridone

Reactions
- 3 Malonyl-CoA + N-Methylanthraniloyl-CoA <=> 4 CoA + 1,3-Dihydroxy-N-methylacridone + 3 CO2 + H2O (R07250)

Pathways
- Biosynthesis of various alkaloids (rn00996)
- Biosynthesis of secondary metabolites (rn01110)

Orthologs
- acridone synthase [EC:2.3.1.159] (K12644)
